AGPS: innate immunity interactions
Curated in InnateDB. Organism: Homo sapiens.

- ADRB2 physically associates with AGPS (physical association). affinity chromatography technology, epithelial cell, embryonic kidney cell line, PMID 23798571